SCG5 (secretogranin V (7B2 protein))
Signalling relations curated in SPIKE. Organism: Homo sapiens.

Interacts with: PCSK2 (IP) [PMID 16713569]; PSTPIP1 (Y2H) [PMID 17145710, 17353931]; UBQLN4 (IP) [PMID 16169070, 16713569]